MNXR200483: reaction in the MetaNetX namespace

Reaction: presphingofungin + 2 a reduced flavin + O2 = sphingofungin B1 + 2 an oxidized flavin + H2O
Not balanced or not checked.
Compounds:
- presphingofungin (MNXM1411854; chebi:231805), C20H37NO4, charge 0, SMILES CCCCCCC/C=C/CCCC/C=C/[C@H](O)C[C@H](O)[C@H]([NH3+])C(=O)[O-]
- a reduced flavin (MNXM728238; chebi:62787), C12H11N4O2*, charge 0, SMILES [*]N1C2=CC(C)=C(C)C=C2NC2=C1NC(=O)NC2=O
- O2 (MNXM735438; chebi:15379), O2, charge 0, SMILES O=O
- sphingofungin B1 (MNXM1411855; chebi:231806), C20H39NO5, charge 0, SMILES CCCCCC[C@@H](O)CCCCCC/C=C/[C@H](O)C[C@H](O)[C@H]([NH3+])C(=O)[O-]
- an oxidized flavin (MNXM729100; chebi:60531), C12H8N4O2*, charge -1, SMILES [*]N1C2=CC(C)=C(C)C=C2N=C2C(=O)[N-]C(=O)N=C21
- H2O (WATER; mnx:WATER), H2O, charge 0, SMILES [H]O[H]
EC numbers: 1.14.14

The same reaction in each source database:
- MetaCyc RXN-24024: presphingofungin + 2 a reduced [NADPH-hemoprotein reductase] + dioxygen => sphingofungin B1 + 2 an oxidized [NADPH-hemoprotein reductase] + H2O
